Pathway figure: Summary of the effect of FMN on PD
Paper: Formononetin Exerts Neuroprotection in Parkinson’s Disease via the Activation of the Nrf2 Signaling Pathway. Xiaotong Wang, et al. Molecules. 2024 Nov;29(22). PMC11596823, F7
Possible Homo sapiens genes, matched automatically to the figure's text: FMN1, GABPA, NFE2L2, MPZ, MPHOSPH6

Caption: A summary of the effect of FMN on PD. FMN mitigates MPP(+)-induced oxidative stress and protects dopaminergic neurons via Nrf2 activation in a Parkinson’s disease model. MPP(+) increases ROS production, leading to mitochondrial dysfunction and the accumulation of α-synuclein, which further exacerbates neuronal damage. By activating the Nrf2 pathway, FMN helps to mitigate oxidative stress, reduce mitochondrial damage, and protect dopaminergic neurons, potentially delaying or preventing PD progression (created with Biorender, https://app.biorender.com/, accessed on 10 August 2024). The black arrows indicate the known mechanisms by which MPP induces the PD model, while the red arrows and lines represent the mechanism of FMN, which exerts neuroprotective effects by activating Nrf2 to inhibit oxidative stress
